TRMT6: pathway-derived functional interactions
Reactome functional interaction network. Organism: Homo sapiens.

- TRMT6 is functionally linked, without direction, to [same complex] TRMT61A.